# Zidometacin (USAN/INN)
KEGG drug D06364

[Properties]
  Formula: C19H16N4O4
  Exact mass: 364.1172
  Mol weight: 364.35

[Efficacy]
  Anti-inflammatory, COX inhibitor

[Targets]
  PTGS1 (COX1)
  PTGS2 (COX2)

[Pathways of the targets]
  Arachidonic acid metabolism (hsa00590)

[Class]
  Anti-inflammatory
  DG01504  Nonsteroidal anti-inflammatory drug (NSAID)
  DG01906  Anti-inflammatory drug, acetic acid derivatives
  DG01899  Anti-inflammatory drug, indoleacetic acid derivative

[Classification]
  Drug groups > Anti-inflammatory > DG01504  Nonsteroidal anti-inflammatory drug (NSAID) > DG01906  Anti-inflammatory drug, acetic acid derivatives > DG01899  Anti-inflammatory drug, indoleacetic acid derivative
  Target-based classification of drugs > Enzymes > Oxidoreductases (EC1) > Prostaglandin synthase > PTGS1 (COX1)
  Target-based classification of drugs > Enzymes > Oxidoreductases (EC1) > Prostaglandin synthase > PTGS2 (COX2)

[Cross-references]
  CAS: 62851-43-8
  PubChem: 47208021
  LigandBox: D06364
  J-GLOBAL: J19.701G
